Reaction: S-adenosyl-L-methionine:6-O-methylnorlaudanosoline 5'-O-methyltransferase
KEGG reaction R04714

Equation:
S-Adenosyl-L-methionine + 6-O-Methylnorlaudanosoline <=> S-Adenosyl-L-homocysteine + Nororientaline + H+

Compounds:
  S-Adenosyl-L-methionine (C00019, C15H22N6O5S)
  S-Adenosyl-L-homocysteine (C00021, C14H20N6O5S)
  H+ (C00080, H)
  6-O-Methylnorlaudanosoline (C05203, C17H19NO4)
  Nororientaline (C05317, C18H21NO4)

Substrate-product pairs:
  S-Adenosyl-L-methionine / S-Adenosyl-L-homocysteine (RC00003)
  6-O-Methylnorlaudanosoline / Nororientaline (RC00392)

Enzymes:
  6-O-methylnorlaudanosoline 5'-O-methyltransferase (EC 2.1.1.121)

Cross-references:
  RHEA: 11895
